Transport systems of one family in the Transporter Classification Database (Putative transport proteins).

Ice nucleation active protein, InaZ
  Example: InaZ of Pseudomonas syringae (P06620) [Bacteria]
  Substrates: protein polypeptide chain
  Protein: inaZ (P06620) - Ice nucleation protein - Pseudomonas syringae pv. syringae - Cell outer membrane
  Structures: 6M9I, 6M9J

Ice nucleation active protein, InaQ
  Example: InaQ of Pseudomonas syringae (B0FXJ3) [Bacteria]
  Substrates: protein polypeptide chain
  Protein: B0FXJ3 - Ice nucleation protein - Pseudomonas syringae pv. syringae

Uncharacterized protein of 1861 aas with putative C-terminal porin domain.
  Example: UP of Meiothermus silvanus (strain ATCC 700542 / DSM 9946 / VI-R2) (Thermus silvanus) [Deinococcus/Thermus]

Uncharacterized protein of 1814 aas with putative C-terminal porin domain.
  Example: UP of Oceanithermus profundus [Deinococcus/Thermus]

This is The Ice Nucleation Protein Secretion System (INP-SS) Family (TC 9.B.133).